Calcium/proton antiporter (chaA, b1216, UniProt P31801)

Organism: Escherichia coli K-12 MG1655
Location: Cell inner membrane; Multi-pass membrane protein
General function: Involved in cation transmembrane transporter activity
Specific function: According to PubMed:8496184 the natural activity of this protein is as a calcium/proton antiporter, but it can act as a weak sodium/proton antiporter. The presence of a preferred substrate and normal pH cytoplasmic values might prevent significant sodium/proton antiporter activity

Metabolites:
Calcium; Hydrogen ion; Potassium; Sodium

Gene Ontology:
Component: cell part; integral to membrane; intrinsic to membrane; membrane part
Function: cation transmembrane transporter activity; ion transmembrane transporter activity; substrate-specific transmembrane transporter activity; transmembrane transporter activity; transporter activity
Process: cation transport; establishment of localization; ion transport; transmembrane transport; transport

References:
PMID 9278503, PMID 15919996, PMID 16738553, PMID 8496184, PMID 8905232